# epsilon-sarcoglycan
KEGG ortholog K27061
Symbol: SGCE

## Pathways
- Cytoskeleton in muscle cells (map04820)
- Hypertrophic cardiomyopathy (map05410)
- Arrhythmogenic right ventricular cardiomyopathy (map05412)
- Dilated cardiomyopathy (map05414)
- Viral myocarditis (map05416)

## Diseases
- Primary dystonia (H00831)

## Genes in model organisms
- Homo sapiens (human): SGCE
- Mus musculus (house mouse): Sgce
- Drosophila melanogaster (fruit fly): Scgalpha
- Rattus norvegicus (rat): Sgce
- Danio rerio (zebrafish): sgce

## References
- Grutz K et al. Faithful SGCE imprinting in iPSC-derived cortical neurons: an endogenous cellular model of myoclonus-dystonia. Sci Rep 7:41156 (2017) doi:10.1038/srep41156
